A glycan

Properties
Mass: 853.8
Composition: (Gal)2 (Glc)1 (GlcNAc)1 (LFuc)1

Name of this glycan: (Gal)2 (Glc)1 (GlcNAc)1 (LFuc)1
KEGG glycan G04770

Cross-references
CCSD
GlyTouCan: G50653UY
JCGGDB: JCGG-STR011186
